Lipopolysaccharide biosynthesis in Cereibacter sphaeroides
Subsystem of Imam2013 - Metabolic network in Rhodobacter sphaeroides (iRsp1140) (BioModels MODEL1304240000), a genome-scale metabolic model of Cereibacter sphaeroides. It holds 13 reactions and 11 genes.

reaction | equation | compartment | EC | gene rule | PMID
RXN0457: 2-dehydro-3-deoxyphosphooctonate aldolase | Phosphoenolpyruvate + D-Arabinose5-phosphate + H2O → 3-Deoxy-D-manno-octulosonate8-phosphate + Orthophosphate | cytosol | - | RSP_3849 | -
RXN0462 | 3-Deoxy-D-manno-octulosonate8-phosphate + H2O → 3-Deoxy-D-manno-octulosonate + Orthophosphate | cytosol | - | ? | -
RXN0458: 3-deoxy-manno-octulosonate cytidylyltransferase | Diphosphate + CMP-3-deoxy-D-manno-octulosonate ⇌ CTP + 3-Deoxy-D-manno-octulosonate | cytosol | - | RSP_1160 | -
RXN1289: UDP-2,3-diacylglucosamine hydrolase | UDP-2,3-bis(3-hydroxytetradecanoyl)glucosamine + H2O → 2,3-Bis(3-hydroxytetradecanoyl)-beta-D-glucosaminyl1-phosphate + UMP + 2 H | cytosol | - | ? | -
RXN0455: lipid-A-disaccharide synthase | UDP-2,3-bis(3-hydroxytetradecanoyl)glucosamine + 2,3-Bis(3-hydroxytetradecanoyl)-beta-D-glucosaminyl1-phosphate ⇌ UDP + 2,3,2',3'-Tetrakis(3-hydroxytetradecanoyl)-D-glucosaminyl-1,6-beta- + H | cytosol | - | RSP_2716 | -
RXN0456: tetraacyldisaccharide 4'-kinase | ATP + 2,3,2',3'-Tetrakis(3-hydroxytetradecanoyl)-D-glucosaminyl-1,6-beta- + H ⇌ ADP + 2,3,2'3'-Tetrakis(3-hydroxytetradecanoyl)-D-glucosaminyl-1,6-beta-D- | cytosol | - | RSP_1462 | -
RXN0459: putative 3-deoxy-D-manno-octulosonic-acid transferase (KDO transferase) | 2,3,2'3'-Tetrakis(3-hydroxytetradecanoyl)-D-glucosaminyl-1,6-beta-D- + CMP-3-deoxy-D-manno-octulosonate ⇌ 3-Deoxy-D-manno-octulosonyl-lipidIV(A) + CMP + 3 H | cytosol | - | RSP_1461 or RSP_2394 | -
RXN0460: putative 3-deoxy-D-manno-octulosonic-acid transferase (KDO transferase) | 3-Deoxy-D-manno-octulosonyl-lipidIV(A) + CMP-3-deoxy-D-manno-octulosonate ⇌ Di[3-deoxy-D-manno-octulosonyl]-lipidIV(A) + CMP + H | cytosol | - | RSP_1461 or RSP_2394 | -
RXN0461: putative lipid A biosynthesis lauroyl acyltransferase | Dodecanoyl-[acyl-carrierprotein] + Di[3-deoxy-D-manno-octulosonyl]-lipidIV(A) ⇌ Lauroyl-KDO2-lipidIV(A) + Acyl-carrierprotein + H | cytosol | - | RSP_2219 | -
RXN1353: Lipopolysaccharide biosynthesis | 3 Sedoheptulose7-phosphate + 2 Phosphatidylethanolamine + Lauroyl-KDO2-lipidIV(A) + Tetradecanoyl-[acp] + 3 CMP-3-deoxy-D-manno-octulosonate + 2 UDP-glucose + 6 ATP + 3 H2O → 2 1,2-Diacyl-sn-glycerol + Acyl-carrierprotein + CMP + 2 CDP + 2 UDP + LPS + 11 H + 9 ADP + 3 Orthophosphate + 3 Diphosphate | cytosol | - | - | -
RXN0452: UDP-N-acetylglucosamine acyltransferase | (3R)-3-Hydroxytetradecanoyl-[acyl-carrierprotein] + UDP-N-acetyl-D-glucosamine ⇌ Acyl-carrierprotein + UDP-3-O-(3-hydroxytetradecanoyl)-N-acetylglucosamine + H | cytosol | - | RSP_2714 | -
RXN0454: UDP-3-O-[3-hydroxymyristoyl] glucosamine N-acyltransferase | UDP-2,3-bis(3-hydroxytetradecanoyl)glucosamine + Acyl-carrierprotein + 2 H ⇌ UDP-3-O-(3-hydroxytetradecanoyl)-D-glucosamine + (3R)-3-Hydroxytetradecanoyl-[acyl-carrierprotein] | cytosol | - | RSP_2775 | -
RXN0453: UDP-3-O-[3-hydroxymyristoyl] N-acetylglucosamine deacetylase | UDP-3-O-(3-hydroxytetradecanoyl)-N-acetylglucosamine + H2O ⇌ UDP-3-O-(3-hydroxytetradecanoyl)-D-glucosamine + Acetate | cytosol | - | RSP_2115 | -

Genes: RSP_2714, RSP_2115, RSP_2775, RSP_2716, RSP_1462, RSP_3849, RSP_1160, RSP_1461, RSP_2394, RSP_2219, ?